PRKCH, protein kinase C, eta (Homo sapiens)

Lipid-related gene in the LIPID MAPS Proteome Database (LMP002913). Gene ID 5583. UniProt P24723.

Synonyms: PKC-L; PKCL; PRKCL; nPKC-eta
Map Location: 14q23.1
EC Number: 2.7.11.13
Summary: Protein kinase C (PKC) is a family of serine- and threonine-specific protein kinases that can be activated by calcium and the second messenger diacylglycerol. PKC family members phosphorylate a wide variety of protein targets and are known to be involved in diverse cellular signaling pathways. PKC family members also serve as major receptors for phorbol esters, a class of tumor promoters. Each member of the PKC family has a specific expression profile and is believed to play a distinct role in cells. The protein encoded by this gene is one of the PKC family members. It is a calcium-independent and phospholipids-dependent protein kinase. It is predominantly expressed in epithelial tissues and has been shown to reside specifically in the cell nucleus. This protein kinase can regulate keratinocyte differentiation by activating the MAP kinase MAPK13 (p38delta)-activated protein kinase cascade that targets CCAAT/enhancer-binding protein alpha (CEBPA). It is also found to mediate the transcription activation of the transglutaminase 1 (TGM1) gene. [provided by RefSeq, Jul 2008]
Catalytic Activity: ATP + a protein = ADP + a phosphoprotein.
Disease: Ischemic stroke (ISCHSTR) [MIM
Enzyme Regulation: Novel PKCs (PRKCD, PRKCE, PRKCH and PRKCQ) are calcium-insensitive, but activated by diacylglycerol (DAG) and phosphatidylserine. Three specific sites; Thr-513 (activation loop of the kinase domain), Thr-656 (turn motif) and Ser-675 (hydrophobic region), need to be phosphorylated for its full activation.
Function: Calcium-independent, phospholipid- and diacylglycerol (DAG)-dependent serine/threonine-protein kinase that is involved in the regulation of cell differentiation in keratinocytes and pre-B cell receptor, mediates regulation of epithelial tight junction integrity and foam cell formation, and is required for glioblastoma proliferation and apoptosis prevention in MCF-7 cells. In keratinocytes, binds and activates the tyrosine kinase FYN, which in turn blocks epidermal growth factor receptor (EGFR) signaling and leads to keratinocyte growth arrest and differentiation. Associates with the cyclin CCNE1-CDK2-CDKN1B complex and inhibits CDK2 kinase activity, leading to RB1 dephosphorylation and thereby G1 arrest in keratinocytes. In association with RALA activates actin depolymerization, which is necessary for keratinocyte differentiation. In the pre-B cell receptor signaling, functions downstream of BLNK by up-regulating IRF4, which in turn activates L chain gene rearrangement. Regulates epithelial tight junctions (TJs) by phosphorylating occludin (OCLN) on threonine residues, which is necessary for the assembly and maintenance of TJs. In association with PLD2 and via TLR4 signaling, is involved in lipopolysaccharide (LPS)-induced RGS2 down-regulation and foam cell formation. Upon PMA stimulation, mediates glioblastoma cell proliferation by activating the mTOR pathway, the PI3K/AKT pathway and the ERK1- dependent phosphorylation of ELK1. Involved in the protection of glioblastoma cells from irradiation-induced apoptosis by preventing caspase-9 activation. In camptothecin-treated MCF-7 cells, regulates NF-kappa-B upstream signaling by activating IKBKB, and confers protection against DNA damage-induced apoptosis. Promotes oncogenic functions of ATF2 in the nucleus while blocking its apoptotic function at mitochondria. Phosphorylates ATF2 which promotes its nuclear retention and transcriptional activity and negatively regulates its mitochondrial localization. {ECO
Similarity: Belongs to the protein kinase superfamily. AGC Ser/Thr protein kinase family. PKC subfamily.
Similarity: Contains 1 AGC-kinase C-terminal domain.
Similarity: Contains 1 C2 domain. {ECO
Similarity: Contains 1 protein kinase domain.
Similarity: Contains 2 phorbol-ester/DAG-type zinc fingers.
Subcellular Location: Cytoplasm .
Subunit: Interacts with FYN and RALA (By similarity). Interacts with DGKQ.
Tissue Specificity: Most abundant in lung, less in heart and skin.
KEGG pathways: Inflammatory mediator regulation of TRP channels
GO function: ATP binding (IEA); calcium-independent protein kinase C activity (IEA); enzyme binding (IPI); metal ion binding (IEA); protein kinase C activity (TAS)
GO process: blood coagulation (TAS); negative regulation of glial cell apoptotic process (IMP); platelet activation (TAS); positive regulation of B cell receptor signaling pathway (IMP); positive regulation of glial cell proliferation (IMP); positive regulation of keratinocyte differentiation (ISS); positive regulation of macrophage derived foam cell differentiation (ISS); positive regulation of NF-kappaB transcription factor activity (IMP); protein kinase C signaling (IEA); protein phosphorylation (IMP); regulation of tight junction assembly (IMP); signal transduction (TAS)
GO component: cell-cell junction (IEA); cytoplasm (IDA); cytosol (ISS); extracellular vesicular exosome (IDA); plasma membrane (IDA)
Domains: AGC-kinase, C-terminal; C2 domain; Diacylglycerol/phorbol-ester binding; Protein kinase C, delta/epsilon/eta/theta types; Protein kinase C, eta; Protein kinase C-like, phorbol ester/diacylglycerol-binding domain; Protein kinase domain; Protein kinase, ATP binding site; Protein kinase, C-terminal; Protein kinase-like domain; Serine/threonine-protein kinase, active site; Serine/threonine/dual specificity protein kinase, catalytic domain